Organism: Arabidopsis thaliana
Source: PlantGSEA

Genes (101):
AG, AGL20, AGL42, AGL8, AP1, AP3, ASPGB1, AT1G02190, AT1G03710, AT1G22160, AT1G35290, AT1G54020, AT1G75170, AT2G03550, AT2G16210, AT2G17280, AT2G20870, AT2G34810, AT2G35820, AT3G06160, AT3G06220, AT3G12460, AT3G26590, AT3G28500, AT3G53310,
AT3G58770, AT4G00870, AT4G07670, AT4G11310, AT4G14695, AT4G19430, AT4G23680, AT4G25830, AT4G34400, AT5G09300, AT5G22430, AT5G37540, AT5G44630, AT5G47600, ATAF1, AtHB23, BAT1, CAL, CER4, CIPK9, CRC, CSLE1, CYP705A19, CYP706A3, CYP714A1,
CYP96A9, CYS2, DJ1A, ENDO3, ERD5, FAF2, FLS1, FPF1, GAMT2, GRF8, HAI1, HB-3, iqd33, JAL23, KCS1, LFY, LHCB4.3, LNG1, LNG2, MES16, MES5, MIOX2, MLP328, NRT1.7, PARC6,
PGDH, PI, RABH1a, REM1, RLP29, RVE2, SEP1, SEP2, SEP3, SEP4, SPL15, SPL2, SPL3, SPL4, SPL5, THA1, THI2.1, TI2, UFO, UGT71C3, UGT84A1, VSP1, WSD1, XTH15, XTH6,
ZFHD1

Gene set: SCHMID_0-7D_COL_UP
Induced genes overlap between top 500 genes ranked by change between day 0 and 7 in Col (Table S4 PubmedID:14573523)
Collection: Literature
